MNXR200996: lipid-A-disaccharide synthase

Reaction: UDP (MNXM1102128) + a lipid A disaccharide (MNXM1133689) + H(+) (MNXM1) = a lipid X (MNXM1133688) + a UDP-2-N,3-O-bis[(3R)-3-hydroxyacyl]-alpha-D-glucosamine (MNXM742122)
Mass and charge balanced.
EC numbers: 2.4.1.182 (lipid-A-disaccharide synthase)

The same reaction in each source database:
- Rhea 67828: a lipid X + a UDP-2-N,3-O-bis[(3R)-3-hydroxyacyl]-alpha-D-glucosamine = a lipid A disaccharide + UDP + H(+)
